Currently known NAD+/NADH- and NADP+/NADPH-dependent peroxisomal enzymatic reactions, transport of NAD+/NADH, NADP+/NADPH, NMNH+, AMP, and 2′,5′-ADP, and role of shuttle systems
Peroxisomal Metabolite and Cofactor Transport in Humans. Serhii Chornyi, et al. Front Cell Dev Biol. 2020;8:613892. PMC7829553, F2

Currently known NAD+/NADH- and NADP+/NADPH-dependent peroxisomal enzymatic reactions, transport of NAD+/NADH, NADP+/NADPH, NMNH+, AMP, and 2′,5′-ADP, and role of shuttle systems. NAD+/NADH and NADP+/NADPH may be imported into peroxisomes by specific transporters or co-imported with fully folded NAD(H)/NADP(H)-dependent enzymes. During peroxisomal beta-oxidation, D- and L-bifunctional proteins (DBP and LBP) catalyze the second (hydration) and third (dehydrogenation) step of beta oxidation. During the dehydrogenation, NAD+ is reduced to NADH. Subsequent reoxidation of NADH may be mediated by the three different dehydrogenases located inside peroxisomes: LDHB, which converts pyruvate into lactate; MDH1, which converts oxaloacetate into malate; GPD1, which converts DHAP into G3P. During beta-oxidation, the double bound(s) of mono-/polyunsaturated fatty acids are reduced by the peroxisomal enzyme 2,4- dienoyl-CoA reductase (DECR2). During the reduction, NADPH is oxidized to NADP+. NADPH is also oxidized by TER during convertion of phytenoyl-CoA into phytanoyl-CoA. NADP+ is reduced back to NADPH by IDH1, which converts isocitrate into 2-OG. The import and export of small metabolites [pyruvate, lactate, oxaloacetate, malate, DHAP, G3P, isocitrate, and 2-oxoglutarate (2-OG)] is probably mediated by the peroxisomal pore-forming proteins (PXMP2, Pex11α, Pex11β, and Pex11γ) that allow passage of molecules with a size below 600 Da. The role of another pore-forming protein BAK in the permeability of the peroxisomal membrane remains unclear. Monocarboxylate transporters MCT1 and MCT2 may be involved in the transport of lactate and pyruvate. The pyrophosphatase NUDT12 mediates NADH degradation (to NMNH and AMP) and NADPH degradation (to NMNH and 2’,5′-ADP). The products of NADH/NADPH degradation are subsequently exported from peroxisomes, probably by PMP34. Enzymatic reactions or molecules belonging to the same metabolic pathway are marked with background color and listed at the bottom.

Text mining of the figure suggests these Homo sapiens genes: PXMP2, MDH1, LDHB, GPD1, IDH1, NUDT12, DBP, LBP, DECR2, PEX13, PEX14, PEX5
